Selenocysteinyl-tRNA(Sec) biosynthesis in Paraburkholderia phytofirmans (strain DSM 17436 / LMG 22146 / PsJN) (Burkholderia phytofirmans)

Class: Aminoacyl-tRNA biosynthesis

Sub-pathway: L-seryl-tRNA(Sec) from L-serine and tRNA(Sec)
Step 1 of 1: Serine--tRNA ligase, gene serS (Bphyt_1044), UniProt B2T1A6, EC 6.1.1.11
  tRNA(Ser) + L-serine + ATP = L-seryl-tRNA(Ser) + AMP + diphosphate + H(+) [RHEA:12292]
  tRNA(Sec) + L-serine + ATP = L-seryl-tRNA(Sec) + AMP + diphosphate + H(+) [RHEA:42580]
  Location: Cytoplasm
  Evidence for the pathway: by sequence model
